# MFS Superfamily (Transporter Classification Database)

Chang A.B., Lin R., Studley W.K., Tran C.V., Saier M.H. Jr. 2004. Phylogeny as a Guide to Structure and Function of Membrane Transport Proteins. Mol Membr Biol. 21(3):171-81.
2.A.1 - The Major Facilitator Superfamily (MFS)
2.A.17 - The Proton-dependent Oligopeptide Transporter (POT) Family
2.A.2 - The Glycoside-Pentoside-Hexuronide (GPH):Cation Symporter Family
2.A.60 - The Organo Anion Transporter (OAT) Family
2.A.71 - The Folate-Biopterin Transporter (FBT) Family